A biochemical reaction

Equation
2-Butyloctyl sulfate + H2O <=> 2-Butyloctan-1-ol + Sulfate

Compounds
* H2O (C00001, H2O)
* Sulfate (C00059, H2SO4)
* 2-Butyloctyl sulfate (C22403)
* 2-Butyloctan-1-ol (C22404)

The reaction described above: branched primary-alkyl sulfate ester sulfohydrolase
KEGG reaction R12798

Enzymes
* branched primary-alkylsulfatase (EC 3.1.6.22)

Cross-references
* RHEA: 68467
